A drug

Properties
  Formula: C12H13N4O4S. Na
  Exact mass: 332.0555
  Mol weight: 332.31

Efficacy
  Antibacterial, Folic acid biosynthesis inhibitor

Targets
  dihydropteroate synthase

Pathways of the targets
  Folate biosynthesis (ko00790)

Class
  Antibacterial
  DG01787  Sulfonamide antibacterial
  DG01786  Long-acting sulfonamide

The drug described above: Sulfadimethoxine sodium (USP)
KEGG drug D08538
Also called: Bactotril (TN)

Classification
  Anatomical Therapeutic Chemical (ATC) classification > J ANTIINFECTIVES FOR SYSTEMIC USE > J01 ANTIBACTERIALS FOR SYSTEMIC USE > J01E SULFONAMIDES AND TRIMETHOPRIM > J01ED Long-acting sulfonamides > J01ED01 Sulfadimethoxine
  Drug groups > Antibacterial > DG01787  Sulfonamide antibacterial > DG01786  Long-acting sulfonamide > DG00600  Sulfadimethoxine
  Antimicrobials > Antibacterials > Folic acid biosynthesis inhibitor > Long-acting sulfonamide

Comment
  Same as: C18386
  ATC code: J01ED01
  Chemical structure group: DG00600

Cross-references
  CAS: 1037-50-9
  PubChem: 96025223
  ChEBI: 81722
  LigandBox: D08538
  NIKKAJI: J422.655K
